Automatic matches of the figure's words to Homo sapiens gene names (unchecked): PEPB, LAP3, PEPD, PEPE

Caption: Proteins indicated in red were significantly enriched within the GSH metabolism pathway. Red stars represent DEPs. 2.3.2.4.: GGCT; 1.1.1.42: IDH1 and IDH2; 1.1.1.49: G6PD; 2.5.1.18: GSTP1.
Paper: Identification of proteins responsible for adriamycin resistance in breast cancer cells using proteomics analysis. Zhipeng Wang, et al. Sci Rep. 2015;5:9301. PMC4377623, F2
Pathway figure: Identification of proteins responsible for adriamycin resistance in breast cancer cells using proteomics analysis
